TCEA2
Organism: Homo sapiens
Identifier: Q15560
Protein name: Transcription elongation factor A protein 2

Regulation collected from pathway and interaction resources:
- CAMKV (CaM kinase-like vesicle-associated protein) acts on TCEA2 [HPRD, PhosphoPoint, SPIKE; PMID 16169070]
- CDK11B (Cyclin-dependent kinase 11B) acts on TCEA2 [HPRD, PhosphoPoint; PMID 11709559]
- ERCC8 (DNA excision repair protein ERCC-8) activates TCEA2 [SPIKE; PMID 16916636]
- MARK3 (MAP/microtubule affinity-regulating kinase 3) acts on TCEA2 [HPRD, Lit-BM-17, PhosphoPoint, SPIKE; PMID 16169070]
- Binding partners, no direction known: AKT1S1 [HPRD, InnateDB, SPIKE; PMID 16169070]; CCSER2 [HPRD, SPIKE; PMID 16169070, 17145710]; CENPT [HPRD, SPIKE; PMID 16169070]; DCAF10 [HPRD, SPIKE; PMID 16169070, 17145710]; DNAJB9 [HPRD, SPIKE; PMID 16169070]; EAF2 [HPRD, HuRI; PMID 12761297]; FBF1 [HPRD, SPIKE; PMID 16169070]; GPKOW [HuRI, IntAct; PMID 25416956, 31515488, 32296183]; KIAA1958 [HuRI, IntAct; PMID 25416956, 32296183]; MAGEA11 [HPRD, InnateDB, IntAct, SPIKE; PMID 16189514, 32296183]; POLR2A+POLR2B+POLR2C+POLR2D+POLR2E+POLR2F+POLR2G+POLR2H+POLR2I+POLR2J+POLR2K+POLR2L [SPIKE; PMID 17913884]; RPA1 [HPRD, SPIKE; PMID 16169070]; SH3GL2 [HPRD, SPIKE; PMID 16169070, 16713569]; TAX1BP3 [HPRD, SPIKE; PMID 16169070]; THAP1 [HuRI, IntAct; PMID 25416956, 32296183]; TNIP1 [HuRI, IntAct; PMID 21516116, 25416956, 31515488, 32296183]; TRAF2 [HPRD, HuRI, IntAct, SPIKE; PMID 16189514, 25416956, 32296183, 16713569]; TRIM27 [HuRI, IntAct; PMID 25416956, 32296183]; TRIM54 [HuRI, IntAct; PMID 25416956, 32296183]; WDR47 [HPRD, SPIKE; PMID 16169070]

Intercellular roles and location: intracellular